Single-run analysis of the yeast proteome by LC MS/MS
Deep and Highly Sensitive Proteome Coverage by LC-MS/MS Without Prefractionation. Suman S. Thakur, et al. Mol Cell Proteomics. 2011 Aug;10(8):M110.003699. PMC3149084, F2

Single-run analysis of the yeast proteome by LC MS/MS. Schematic representation of proteins involved in glycolysis/gluconeogenesis, in the citric acid cycle (TCA cycle) and in the glyoxylate pathway in yeast. The scheme is based on ref () and extra proteins were added based on the KEGG pathway database. Proteins that were identified in the single-run analysis and were not targeted in ref () are in yellow and proteins that were found by both strategies are in blue. Gal10 was not targeted and not found in the single-run analysis (white).

Possible Homo sapiens genes, matched automatically to the figure's text: PGM3, PGM2, FBP1, ENO2, LAT, SQSTM1, ACO2, MDH1, ACO1, CIT, IDH1, IDH2
